Pathway figure: Conducive target range of breast cancer: Hypoxic tumor microenvironment
Paper: Conducive target range of breast cancer: Hypoxic tumor microenvironment. Wen Cheng, et al. Front Oncol. 2022;12:978276. PMC9550190, F2
Text mining of the figure suggests these Homo sapiens genes: CXCR5, FGF11, STAT3, EGFR, FOXP3, CXCL12, CXCR4

Caption: Diagram of the acquired immunosuppression in hypoxic TME. In the hypoxic TME, HIF-1 directly activates RORγt gene transcription in T cells, and then recruits P300 to the RORγt transcription complex to act as the promoter of the TH17 gene (IL-17). These activities promote TH17 differentiation. At the same time, HIF-1 attenuates T(reg) development by binding Foxp3 and targeting T(reg) for proteasomal degradation. Besides, tumor hypoxia induces CCL28, CXCL12, CXCR4 expression, enhancing T(reg) cell recruitment. VEGF-A is a major factor in differential secretion of depleted CD8+T cells under hypoxia, which can promote the differentiation of PD-1+TIM-3+CXCR5+ terminally depleted CD8+T cells. In addition, hypoxia up-regulates the expression of CD137 and CD25, which secretes immunosuppressive cytokine IL-10, eventually inducing adverse T cell phenotype. MiR-24 upregulates in tumor cells and TIL, and inhibits MYC and FGF11 in CD8(+)T cell. Through the destruction of MFN1-mediated mitochondrial fusion, the generation of intolerable ROS levels, causing T cell exhaustion. Further, hypoxic TME up-regulates the expression of CD39 and CD73, which negatively affect T cell activation through adenosine signaling pathway.
